Transferred to 1.14.14.114
EC 1.14.13.158
Class: Oxidoreductases > Acting on paired donors, with incorporation or reduction of molecular oxygen > With NADH or NADPH as one donor, and incorporation of one atom of oxygen into the other donor

## Reactions in KEGG
Amorpha-4,11-diene + 3 Oxygen + 3 [Reduced NADPH---hemoprotein reductase] <=> Artemisinate + 3 [Oxidized NADPH---hemoprotein reductase] + 4 H2O (R10026)
Amorpha-4,11-diene + Oxygen + [Reduced NADPH---hemoprotein reductase] <=> Artemisinic alcohol + [Oxidized NADPH---hemoprotein reductase] + H2O (R10023)
Artemisinic alcohol + Oxygen + [Reduced NADPH---hemoprotein reductase] <=> Artemisinic aldehyde + [Oxidized NADPH---hemoprotein reductase] + 2 H2O (R10024)
Artemisinic aldehyde + Oxygen + [Reduced NADPH---hemoprotein reductase] <=> Artemisinate + [Oxidized NADPH---hemoprotein reductase] + H2O (R10025)

## Comment
Transferred entry: amorpha-4,11-diene 12-monooxygenase. Now EC 1.14.14.114, amorpha-4,11-diene 12-monooxygenase.

## History
EC 1.14.13.158 created 2012, deleted 2018
